Obidoxime Chloride
Sus scrofa domesticus, Comparative Toxicogenomics Database, MeSH D009768

Interactions in context:
- pralidoxime inhibits the reaction [Obidoxime Chloride results in decreased activity of ACHE protein] (PMID 19917271)
